ndrg4 (ZFIN:ZDB-GENE-060512-226)
GO-CAM causal activity model. Organism: Danio rerio.

Annotated activities:
- ndrg4 acts causally upstream of or within clustering of voltage-gated sodium channels [mutant phenotype: PMID 27902705]
- ndrg4 acts causally upstream of or within heart looping [mutant phenotype: PMID 18407257]
- ndrg4 acts causally upstream of or within cardiac muscle cell proliferation [mutant phenotype: PMID 18407257]
- ndrg4 acts causally upstream of or within embryonic heart tube development [mutant phenotype: PMID 18407257]